Pathway: polypeptide chain elongation
Organism: Parabacteroides distasonis (strain ATCC 8503 / DSM 20701 / CIP 104284 / JCM 5825 / NCTC 11152)

Class: Protein biosynthesis

Member: Elongation factor P, gene efp (BDI_2588), UniProt A6LF43
  Location: Cytoplasm
  Function: Involved in peptide bond synthesis. Stimulates efficient translation and peptide-bond synthesis on native or reconstituted 70S ribosomes in vitro. Probably functions indirectly by altering the affinity of the ribosome for aminoacyl-tRNA, thus increasing their reactivity as acceptors for peptidyl transferase.
  Evidence for the pathway: by sequence model
